Organism: Mycobacterium tuberculosis (strain F11)

Member: 2-succinyl-5-enolpyruvyl-6-hydroxy-3-cyclohexene-1-carboxylate synthase, gene menD (TBFG_10565), UniProt A1QNY1, EC 2.2.1.9
  isochorismate + 2-oxoglutarate + H(+) = 5-enolpyruvoyl-6-hydroxy-2-succinyl-cyclohex-3-ene-1-carboxylate + CO2 [RHEA:25593]
  Cofactors: Mg(2+), Mn(2+), thiamine diphosphate
  Evidence for the pathway: by sequence model

Pathway: menaquinone biosynthesis (quinol/quinone metabolism) in Mycobacterium tuberculosis (strain F11).
